A compound

## Properties
  Formula: C20H38NO4R

## Reactions
  UDP-alpha-D-galactose + this compound <=> UDP + 1-(beta-D-Galactosyl)-2-(2-hydroxyacyl)sphingosine (R04322, EC 2.4.1.47)

This compound is 2-(2-Hydroxyacyl)sphingosine.
KEGG compound C03823

## Comment
  Generic compound in reaction hierarchy

## Cross-references
  PubChem: 6566
  ChEBI: 16456
